Causal activity model. Organism: Homo sapiens.

1. protein tyrosine kinase activity, enabled by BTK [direct assay: PMID 34554188]
   input: DDX41 [PMID 25704810]
   occurs in: cytoplasm [PMID 17823121]
   part of: positive regulation of cGAS/STING signaling pathway [PMID 25704810]
   directly positively regulates (+) step 2 (DDX41 RNA helicase activity) [direct assay: PMID 34554188]
2. RNA helicase activity, enabled by DDX41 [direct assay: PMID 35613581]
   occurs in: cytosol [PMID 35613581]
   part of: cGAS/STING signaling pathway [PMID 35613581]
   directly positively regulates (+) step 3 (STING1 signaling adaptor activity) [direct assay: PMID 35613581]
3. signaling adaptor activity, enabled by STING1 [direct assay: PMID 25636800]
   input: IRF3 [PMID 25636800]; TBK1 [PMID 25636800]
   occurs in: endoplasmic reticulum-Golgi intermediate compartment membrane [PMID 32690950]
   part of: cGAS/STING signaling pathway [PMID 25636800]
   directly positively regulates (+) step 4 (TBK1 protein serine/threonine kinase activity) [direct assay: PMID 25636800]
4. protein serine/threonine kinase activity, enabled by TBK1 [direct assay: PMID 25636800]
   input: IRF3 [PMID 25636800]
   occurs in: cytosol [PMID 21813773]
   part of: positive regulation of type I interferon production [PMID 25636800]

Gene products: BTK, DDX41, IRF3, STING1, TBK1

Model: DDX41 activation of the cGAS-STING signaling (Human)